Organism: Bacillus subtilis 168
Source: SubtiWiki

Genes in order:
1. ykuQ (BSU_14180): tetrahydrodipicolinate acetylase
2. ykuR (BSU_14190): N-acetyl-diaminopimelate deacetylase
3. ykuS (BSU_14200): unknown

Operon: ykuQ to ykuS operon
